EC 3.1.21.3: type I site-specific deoxyribonuclease

Other names: type I restriction enzyme
Class: Hydrolases (EC 3.-.-.-) > Acting on ester bonds (EC 3.1.-.-) > Endodeoxyribonucleases producing 5'-phosphomonoesters (EC 3.1.21.-)
Reaction catalysed:
- Endonucleolytic cleavage of DNA to give random double-stranded fragments with terminal 5'-phosphates, ATP is simultaneously hydrolyzed
Comments:
- Large group of enzymes that have an absolute requirement for ATP (or dATP) and S-adenosyl-L-methionine.
- They recognize specific short DNA sequences and cleave at sites remote from the recognition sequence.
- Multifunctional proteins which also catalyze the reactions of EC 2.1.1.72 and EC 2.1.1.73, with similar site specificity.
- See the REBASE database for a complete list of these enzymes: http://rebase.neb.com/rebase/
- Formerly EC 3.1.24.1 and EC 3.1.24.2.

Swiss-Prot proteins (17 in 12 organisms):
- Escherichia coli: hsdR (P10486), hsdR (Q07736), hsdR (Q47281), prrD (P17224)
- Escherichia coli (strain K12): hsdR (P08956)
- Haemophilus influenzae (strain ATCC 51907 / DSM 11121 / KW20 / Rd): hsdR (O05052)
- Methanocaldococcus jannaschii (strain ATCC 43067 / DSM 2661 / JAL-1 / JCM 10045 / NBRC 100440) (Methanococcus jannaschii): MJ0124 (Q57588), MJ1214 (Q58611), MJECL40 (Q60295)
- Staphylococcus aureus (strain COL): hsdR (Q5HJH8)
- Staphylococcus aureus (strain MRSA252): hsdR (Q6GKB1)
- Staphylococcus aureus (strain MSSA476): hsdR (Q6GCT1)
- Staphylococcus aureus (strain MW2): hsdR (Q8NYL9)
- Staphylococcus aureus (strain Mu50 / ATCC 700699): hsdR (Q99X26)
- Staphylococcus aureus (strain N315): hsdR (Q7A801)
- Staphylococcus epidermidis (strain ATCC 35984 / DSM 28319 / BCRC 17069 / CCUG 31568 / BM 3577 / RP62A): hsdR (Q5HK76)
- Staphylococcus saprophyticus subsp. saprophyticus (strain ATCC 15305 / DSM 20229 / NCIMB 8711 / NCTC 7292 / S-41): hsdR (Q4A127)
